Pathway figure: HIV-1 and necroptosis
Paper: Mechanisms of Human Immunodeficiency Virus-Associated Lymphocyte Regulated Cell Death. Ana C. Paim, et al. AIDS Res Hum Retroviruses.  February 2020;36(2):101-115. PMC7044792, FIG. 4
Text mining of the figure suggests these Homo sapiens genes: RIPK1, RIPK3, MLKL, IL18

Caption: HIV-1 and necroptosis. Necroptosis pathway is started by interaction between TNF/TNFR1, leading to RIPK3 activation by RIPK1. Active RIPK-3 catalyzes the phosphorylation of MLKL, resulting in MLKL oligomers, which insert themselves in the plasma membrane, forming an ion channel and triggering plasma membrane permeabilization. The ionic dysregulation promotes the formation of the inflammasome, which leads to activation of caspase-1 and consequent secretion of mature IL-β1, IL-18, and DAMPs. The final products are inflammatory response and necrotic cell morphology with cell swelling, diffuse fragmentation, and membrane integrity loss. The HIV-1 Tat protein leads to increased TNFα production and necroptosis stimulation. MLKL, mixed-lineage kinase domain-like pseudokinase; IL, interleukin; DAMP, damage-associated molecular pattern; Tat, transactivator of transcription.
